# aminooxyacetic acid
Type: metabolite

Targets:
- Cystathionine β-synthase [CBS] (inhibitor, inhibition, non-selective; pIC50 5.1; human; PMID 23488457)
- Cystathionine γ-lyase [CTH] (inhibitor, inhibition; pIC50 6.0; human; PMID 23488457)